# Juvenile amyotrophic lateral sclerosis
Organism: Homo sapiens
Source: DisGeNet, disease

Members (4):
- ALS2, FUS, SIGMAR1, SPG11